Organism: Escherichia coli K-12 MG1655
General function: transcription, DNA-templated
Specific function: Global transcription factor that controls the expression of over 100 target genes in response to anoxia. It facilitates the adaptation to anaerobic growth conditions by regulating the expression of gene products that are involved in anaerobic energy metabolism. When the terminal electron acceptor, O(2), is no longer available, it represses the synthesis of enzymes involved in aerobic respiration and increases the synthesis of enzymes required for anaerobic respiration.

Gene Ontology
Function: 4 iron, 4 sulfur cluster binding; anaerobic respiration; cytoplasm; DNA binding; iron-sulfur cluster binding; metal ion binding; regulation of transcription, DNA-templated; response to nitric oxide; sequence-specific DNA binding transcription factor activity; transcription, DNA-templated

Protein: Fumarate and nitrate reduction regulatory protein (fnr, b1334, UniProt P0A9E5)